Pathway figure: REGGamma-dependent regulation in ATC dedifferentiation
Paper: REGγ ablation impedes dedifferentiation of anaplastic thyroid carcinoma and accentuates radio-therapeutic response by regulating the Smad7-TGF-β pathway. Chan Jiao, et al. Cell Death Differ. 2020 Feb;27(2):497-508. PMC7205985, F7
Candidate Homo sapiens genes, from OCR of the figure and alias matching: SMAD7, SMAD2, SMAD3, SMAD4, PAX8
Candidate Mus musculus genes, from OCR of the figure and alias matching: tb, Smad7, Smad2, Smad3, Smad4, Pax8

Caption: A Model of REGγ-dependent regulation in ATC dedifferentiation. In human ATC cells, overexpression of REGγ promotes the degradation of Smad7, thus activating TGF-β signaling and blocking thyroid-specific gene expression. In contrast, cells with REGγ depletion improves Smad7 stability and inhibits Smad2/3 activation, leading to ATC cell re-differentiation and more sensitive responses to radioiodine therapy
